L-histidine biosynthesis in Buchnera aphidicola subsp. Cinara cedri (strain Cc)

Class: Amino-acid biosynthesis

Sub-pathway: L-histidine from 5-phospho-alpha-D-ribose 1-diphosphate
Step 4 of 9: 1-(5-phosphoribosyl)-5-[(5-phosphoribosylamino)methylideneamino] imidazole-4-carboxamide isomerase, gene hisA (BCc_068), UniProt Q058A3, EC 5.3.1.16
  1-(5-phospho-beta-D-ribosyl)-5-[(5-phospho-beta-D-ribosylamino)methylideneamino]imidazole-4-carboxamide = 5-[(5-phospho-1-deoxy-D-ribulos-1-ylimino)methylamino]-1-(5-phospho-beta-D-ribosyl)imidazole-4-carboxamide [RHEA:15469]
  Location: Cytoplasm
  Evidence for the pathway: by sequence model
Step 7 of 9: Histidinol-phosphate aminotransferase, gene hisC (BCc_065), UniProt Q058A6, EC 2.6.1.9
  L-histidinol phosphate + 2-oxoglutarate = 3-(imidazol-4-yl)-2-oxopropyl phosphate + L-glutamate [RHEA:23744]
  Cofactors: pyridoxal 5'-phosphate
  Evidence for the pathway: by sequence model
